Pathway figure: From the PnTx2-6 Toxin to the PnPP-19 Engineered Peptide: Therapeutic Potential in Erectile Dysfunction, Nociception, and Glaucoma
Paper: From the PnTx2-6 Toxin to the PnPP-19 Engineered Peptide: Therapeutic Potential in Erectile Dysfunction, Nociception, and Glaucoma. Carolina Nunes da Silva, et al. Front Mol Biosci. 2022;9:831823. PMC9035689, F3
Automatic matches of the figure's words to Homo sapiens gene names (unchecked): DDR1, MME, FAAH, FA2H, MTG1, NOS1, GCLC, UGCG, NOS3, ENO4, PRKG1, CNR1

Caption: Schematic model showing the possible actions of the PnPP-19 peptide on antinociception. PnPP-19 acts peripherally and centrally, via the opioid and cannabinoid systems, involving the µ- and δ-opioid receptors and cannabinoid 1 -receptor. It was proposed that the concomitant activation of the pathway of opioids and cannabinoids may also be facilitated by heterodimerization between receptors of these two ways. The activation of opioid and cannabinoid receptors causes the inhibition of adenylate cyclase activity. PnPP-19 appears to act directly on the µ-, but not on the δ-receptors, transfected into Xenopus oocytes. Activation of CB1 receptors is likely to be caused by increased levels of anandamide, as inhibition of anandamide degradation has been shown to potentiate the effect of the peptide. The peptide inhibited the enzyme neprilisin (NEP or enkephalinase - EC 3.4.24.11) in vitro, which degrades enkephalin, and was hydrolyzed by this enzyme after 24h of incubation. The peptide also stimulated eNOs increasing NO, which via PKG leads to opening of KATP, resulting in hyperpolarization. PnPP-19 inhibited the calcium current in dorsal ganglion root cells, which was reversed by noloxane, an opiate blocker, suggesting that this effect must be via the opioid receptor, which leads to calcium channel blockade and opening of potassium channels. The antinociceptive action of the peptide via the CNS using blockers also have shown its action on the opioid and cannabinoid system. This whole signaling cascade, on the action of PnPP-19, leads to a decrease of neuronal excitability and blocking the release of neurotransmitters, reducing pain. For more details see text. NEP, neprilysin enzyme (neutral endopeptidase); nNOS, neuronal nitric oxide synthase; eNOS, endothelial nitric oxide synthase; GCs, soluble guanylate cyclase; PKG, phosphoprotein kinase G; GTP, guanosine triphosphate; FAAH, fatty acid amide hydrolase; AEA, N-arachidonoylethanolamine or anandamide. Created with BioRender.com.
